Nesprin Family Member ANC-1 Regulates Synapse Formation and Axon Termination by Functioning in a Pathway with RPM-1 and Beta-Catenin
The Nesprin Family Member ANC-1 Regulates Synapse Formation and Axon Termination by Functioning in a Pathway with RPM-1 and β-Catenin. Erik D. Tulgren, et al. PLoS Genet. 2014 Jul;10(7):e1004481. PMC4091705, F8

Canonical Wnt signaling through Disheveled (Dis) and APR-1 (APC ortholog) regulates the β-catenin BAR-1. In the absence of Wnt, APR-1 is active and inhibits BAR-1. In the presence of Wnt, APR-1 is inhibited and BAR-1 activity is increased. Higher levels of BAR-1 lead to increased nuclear import and activation of the transcription factor POP-1 (TCF/LEF). We have shown that RPM-1 binds to ANC-1, and RPM-1 and ANC-1 function in the same pathway to positively regulate BAR-1 activity. RPM-1 and ANC-1 are likely to function in a protein complex at the nuclear envelope to regulate BAR-1 nuclear levels by inhibition of EMR-1. Canonical Wnt signaling is likely to act coordinately with RPM-1 and ANC-1 to regulate BAR-1 activity.
